Candidate Homo sapiens genes, from OCR of the figure and alias matching: PTEN, TSC1, TSC2, TBK1, CGAS, ATM, H2AX, SSB

Caption: SASP regulation of aging intervertebral disc cells converges on the p53/p21 and p16/Rb pathways. NF-κB: NF-κB is a major factor regulating the transcription of many SASP-related components. ATM autophosphorylates and promotes phosphorylation, SUMOylation, and monoubiquitination of NEMO. As a result, monoubiquitinated NEMO translocates to the cytoplasm together with ATM, activating the IKK complex. Phosphorylation of IκB leads to the release of p65, which is then transferred to the nucleus and upregulates the transcriptional program of SASP factors. AMPK: Mitochondria-derived reactive oxygen species (ROS) replenish DNA damage foci and DDR signaling after initial senescence. and mediates changes in metabolic status low NAD+/NADH and increases in AMP: ATP ratios. AMP-activated protein kinase (AMPK) is activated by high AMP and ADP levels and can affect SASP by activating p53 and stabilizing p21 mRNA. cGAS/STING: After cytoplasmic chromatin fragments and mitochondrial DNA are damaged, they are released into the cytoplasm and then activate the cGAS/STING signaling pathway to produce the second messenger cGAMP. STING dimerizes and is excreted from the endoplasmic reticulum to the Golgi apparatus. It then binds to TBK1 to form a complex. TBK1 then phosphorylates IRF3 and IκB kinase in parallel. IKK phosphorylates inhibitor of NFκB (IκB), resulting in the release of NFκB. mTOR: Phosphatidylinositol 3-kinase (PI3K)/AKT activates class I PI3K. This process generates PIP3 and leads to PKB/Akt activation. Active PKB/Akt activates mTOR indirectly by inhibiting its negative regulator [tuberous sclerosis complex (TSC1/2)]. Activated mTORC1 enhances p53 function
Paper: Mechanisms and therapeutic strategies for senescence-associated secretory phenotype in the intervertebral disc degeneration microenvironment. Yang Liu, et al. J Orthop Translat. 2024 Mar;45(NA). PMC10943956, F2
Pathway figure: SASP regulation of aging intervertebral disc cells converges on the p53/p21 and p16/Rb pathways
